EXOC3 (exocyst complex component 3)
Signalling relations curated in SPIKE. Organism: Homo sapiens.

Interacts with: ACTN1 (IP) [PMID 16713569]